# DUVAL_IXB_NOT-TA_UP

Organism: Arabidopsis thaliana
Source: PlantGSEA

Specifically upregulated by IXB (at least 1.5-FC after 6 h, p-value< 0.05) but not by TA (Table S5 PubmedID:19198845)

The plant cell wall determines cell shape and is the main barrier against environmental challenges. Perturbations in the cellulose content of the wall lead to global modifications in cellular homeostasis, as seen in cellulose synthase mutants or after inhibiting cellulose synthesis. In particular, application of inhibitors of cellulose synthesis such as thaxtomin A (TA) and isoxaben (IXB) initiates a programmed cell death (PCD) in Arabidopsis thaliana suspension cells that is dependent on de novo gene transcription. To further understand how TA and IXB activate PCD, a whole genome microarray analysis was performed on mRNA isolated from Arabidopsis suspension cells exposed to TA and IXB. More than 75% of the genes upregulated by TA were also upregulated by IXB, including genes encoding cell wall-related and calcium-binding proteins, defence/stress-related transcription factors, signalling components and cell death-related proteins. Comparisons with published transcriptional analyses revealed that half of these genes were also induced by ozone, wounding, bacterial elicitor, Yariv reagent, chitin and H2O2. These Data indicate that both IXB and TA activate a similar gene expression profile, which includes an important subset of genes generally induced in response to various biotic and abiotic stress. However, genes typically activated during the defence response mediated by classical salicylic acid, jasmonate or ethylene signalling pathways were not upregulated in response to TA and IXB. These results suggest that inhibition of cellulose synthesis induces PCD by the activation of common stress-related pathways that would somehow bypass the classical hormone-dependent defence pathways.

Genes (81):
- AT1G47655 (Dof-type zinc finger DNA-binding family protein)
- AT1G53540 (HSP20-like chaperones superfamily protein)
- HSP17.4 (heat shock protein 17.4)
- AT2G12400 (plasma membrane fusion protein)
- TMAC2 (AFP2 (ABI five-binding protein 2) family protein)
- RHA1B (RING-H2 finger A1B)
- AT1G51270 (vesicle-associated protein 1-4)
- CSLC04 (Cellulose-synthase-like C4)
- OPT4 (oligopeptide transporter 4)
- RAB8C (RAB GTPase homolog 8C)
- CCR3 (CRINKLY4 related 3)
- OPR2 (12-oxophytodienoate reductase 2)
- AT5G38710 (Methylenetetrahydrofolate reductase family protein)
- AT1G23030 (ARM repeat superfamily protein)
- HSP17.6II (17.6 kDa class II heat shock protein)
- PMT5 (polyol/monosaccharide transporter 5)
- AT1G22190 (Integrase-type DNA-binding superfamily protein)
- FH8 (formin 8)
- AT1G09390 (GDSL-like Lipase/Acylhydrolase superfamily protein)
- AT2G32020 (Acyl-CoA N-acyltransferases (NAT) superfamily protein)
- AT1G50040 (formin-like protein, putative (DUF1005))
- SYP122 (syntaxin of plants 122)
- CAF1b (Polynucleotidyl transferase, ribonuclease H-like superfamily protein)
- XTH16 (xyloglucan endotransglucosylase/hydrolase 16)
- AT2G29995 (PSY3-like protein)
- AT5G37540 (Eukaryotic aspartyl protease family protein)
- WRKY48 (WRKY DNA-binding protein 48)
- ACHT5 (atypical CYS HIS rich thioredoxin 5)
- AT1G26730 (EXS (ERD1/XPR1/SYG1) family protein)
- ERD5 (Methylenetetrahydrofolate reductase family protein)
- MYB77 (myb domain protein 77)
- HCT (hydroxycinnamoyl-CoA shikimate/quinate hydroxycinnamoyl transferase)
- B120 (S-locus lectin protein kinase family protein)
- PDF1.4 (defensin-like protein)
- AT5G08350 (GRAM domain-containing protein / ABA-responsive protein-like protein)
- AT1G07135 (glycine-rich protein)
- AT4G32800 (Integrase-type DNA-binding superfamily protein)
- AT2G39400 (alpha/beta-Hydrolases superfamily protein)
- AT4G24050 (NAD(P)-binding Rossmann-fold superfamily protein)
- DIN10 (Raffinose synthase family protein)
- RVE2 (Homeodomain-like superfamily protein)
- MT3 (metallothionein 3)
- HSP18.2 (heat shock protein 18.2)
- IRX15-L (IRREGULAR XYLEM protein (DUF579))
- AT5G56100 (glycine-rich protein / oleosin)
- PERK9 (Protein kinase superfamily protein)
- STP4 (sugar transporter 4)
- FLA13 (FASCICLIN-like arabinogalactan protein 13 precursor)
- AT1G44830 (Integrase-type DNA-binding superfamily protein)
- AT5G17650 (glycine/proline-rich protein)
- KELP (transcriptional coactivator p15 (PC4) family protein (KELP))
- AT3G19680 (hypothetical protein (DUF1005))
- CNGC19 (cyclic nucleotide gated channel 19)
- AT4G20830 (FAD-binding Berberine family protein)
- CSLA03 (cellulose synthase-like A3)
- AT2G29500 (HSP20-like chaperones superfamily protein)
- CPK4 (calcium-dependent protein kinase 4)
- AT1G69430 (Son of sevenless protein)
- BGLU45 (beta-glucosidase 45)
- AT1G33260 (Protein kinase superfamily protein)
- AT3G04640 (glycine-rich protein)
- FLA18 (FASCICLIN-like arabinogalactan protein 18 precursor)
- AT3G15630 (plant/protein)
- LGT9 (Nucleotide-diphospho-sugar transferases superfamily protein)
- AT2G39210 (Major facilitator superfamily protein)
- UGT73D1 (UDP-glucosyl transferase 73D1)
- AT1G76600 (poly polymerase)
- AT5G17350 (uncharacterized protein)
- AT5G04760 (Duplicated homeodomain-like superfamily protein)
- CMPG1 (CYS, MET, PRO, and GLY protein 1)
- AT5G55050 (GDSL-like Lipase/Acylhydrolase superfamily protein)
- ATBETAFRUCT4 (Glycosyl hydrolases family 32 protein)
- AT2G27080 (Late embryogenesis abundant (LEA) hydroxyproline-rich glycoprotein family)
- AT5G15950 (Adenosylmethionine decarboxylase family protein)
- PMEPCRF (pectin methylesterase PCR fragment F)
- MAN1 (Glycosyl hydrolase superfamily protein)
- NAC083 (NAC domain containing protein 83)
- AT4G33985 (membrane insertase, putative (DUF1685))
- ABCG1 (ABC-2 type transporter family protein)
- ERD3 (S-adenosyl-L-methionine-dependent methyltransferases superfamily protein)
- OSM34 (osmotin 34)

Authors: Liming Lai and Xijin Ge
Collection: Literature
